IL10RA (interleukin 10 receptor, alpha)
Signalling relations curated in SPIKE. Organism: Homo sapiens.

Member of: IL10R (complex); Cytokine receptors (family)
Interacts with: IL10 (Y2H) [PMID 11485736, 17145710]